NAD-dependent protein deacetylase/lipoamidase
KEGG ortholog K12410
Symbol: cobB, srtN, npdA
EC: 2.3.1.286, 2.3.1.313

## Reactions catalysed
* NAD+ + Histone N6-acetyl-L-lysine + H2O <=> Nicotinamide + Histone-L-lysine + O-Acetyl-ADP-ribose + H+ (R10633)
* NAD+ + Protein N6-acetyl-L-lysine + H2O <=> Nicotinamide + Protein lysine + O-Acetyl-ADP-ribose + H+ (R10634)

## Pathways
* Nicotinate and nicotinamide metabolism (map00760)
* Metabolic pathways (map01100)

## Functional classification
* Enzymes > 2. Transferases > 2.3  Acyltransferases > 2.3.1  Transferring groups other than aminoacyl groups > 2.3.1.286  protein acetyllysine N-acetyltransferase
* Enzymes > 2. Transferases > 2.3  Acyltransferases > 2.3.1  Transferring groups other than aminoacyl groups > 2.3.1.313  NAD-dependent lipoamidase

## Genes in model organisms
* Escherichia coli K-12 MG1655: cobB
* Bacillus subtilis subsp. subtilis 168: yhdZ
* Mycobacterium tuberculosis H37Rv: Rv1151c
* Pseudomonas aeruginosa PAO1: PA1125, PA1197

## Cross-references
* COG: COG0846
* GO: 0034979 0106419

## References
* Landry J et al. The silencing protein SIR2 and its homologs are NAD-dependent protein deacetylases. Proc Natl Acad Sci U S A 97:5807-11 (2000) doi:10.1073/pnas.110148297
* Colak G et al. Identification of lysine succinylation substrates and the succinylation regulatory enzyme CobB in Escherichia coli. Mol Cell Proteomics 12:3509-20 (2013) doi:10.1074/mcp.M113.031567
